# phosphatidylglycerophosphate phosphohydrolase
KEGG reaction R02029

Equation:
Phosphatidylglycerophosphate + H2O <=> Phosphatidylglycerol + Orthophosphate

Compounds:
  H2O (C00001, H2O)
  Orthophosphate (C00009, H3PO4)
  Phosphatidylglycerol (C00344, C8H13O10PR2)
  Phosphatidylglycerophosphate (C03892, C8H14O13P2R2)

Substrate-product pairs:
  Phosphatidylglycerol / Phosphatidylglycerophosphate (RC00017)

Pathways:
  Glycerophospholipid metabolism (map00564)
  Metabolic pathways (map01100)

Enzymes:
  phosphatidylglycerophosphatase (EC 3.1.3.27)

Orthologs:
  phosphatidylglycerophosphatase (GEP4, pgpP, K01094): budding yeast GEP4; Arabidopsis AT3G58830
  phosphatidylglycerophosphatase A (pgpA, K01095): E. coli pgpA
  phosphatidylglycerophosphatase B (pgpB, K01096): E. coli pgpB
  phosphatidylglycerophosphatase C (pgpC, K18697): E. coli pgpC

Cross-references:
  RHEA: 33754
